Pathway figure: IPK and IPS metabolic pathways
Paper: Roles for inositol polyphosphate kinases in the regulation of nuclear processes and developmental biology. Andrew M. Seeds, et al. Adv Enzyme Regul. ;47:10-25. PMC3258027, Fig. 1
Candidate Homo sapiens genes, from OCR of the figure and alias matching: PLCG1, PLCE1, PLCB1, PLCD1, PLCB2, PLCD3, PLCB4, PLCB3, NISCH, PLCZ1, PLCD4, PLCG2

Caption: IPK and IPS metabolic pathways. Activation of phospholipase C triggers the conversion of phosphatidyinositol 4,5-bisphosphate, PI(4,5)P2, to the second messenger I(1,4,5)P3. Originally discovered in Saccharomyces cerevisiae, pathway I has been shown to exist in Arabidopsis thaliana, Drosophila melanogaster, and Rattus norvegicus. This pathway is initiated by the 6-/3-/5-kinase (Ipk2) that sequentially phosphorylates I(1,4,5)P3 to generate I(1,3,4,5,6)P5. Evidence supports the existence pathway II in Homo sapiens and Zea mays and occurs through a four step conversion of I(1,4,5)P3 to I(1,3,4,5,6)P5 through the activities of and IP3 3-kinase (IP3K), IP4 5-phosphatase, a I(1,3,4)P3 5-/6-kinase, 5-kinase of Ipk2 respectively. In either pathway, a 2-kinase (Ipk1) converts I(1,3,4,5,6)P5 to IP6 while also performing additional “branch” reactions. Inositol pyrophosphate synthase activities (IPS) generate high-energy pyrophosphate species PP-IP4 and PP-IP5.
